Isopentenyl diphosphate biosynthesis via DXP pathway in Caulobacter vibrioides (strain NA1000 / CB15N) (Caulobacter crescentus)

Class: Isoprenoid biosynthesis

Sub-pathway: isopentenyl diphosphate from 1-deoxy-D-xylulose 5-phosphate
Step 1 of 6: 1-deoxy-D-xylulose 5-phosphate reductoisomerase, gene dxr (CCNA_01994), UniProt B8GWR7, EC 1.1.1.267
  1-deoxy-D-xylulose 5-phosphate + NADPH + H(+) => 2-C-methyl-D-erythritol 4-phosphate + NADP(+) [RHEA:13717]
  Cofactors: Mg(2+), Mn(2+)
  Function: Catalyzes the NADPH-dependent rearrangement and reduction of 1-deoxy-D-xylulose-5-phosphate (DXP) to 2-C-methyl-D-erythritol 4-phosphate (MEP).
  Evidence for the pathway: by sequence model
Step 2 of 6: Bifunctional enzyme IspD/IspF, gene ispDF (CCNA_01812), UniProt B8GW85, EC 2.7.7.60, 4.6.1.12
  2-C-methyl-D-erythritol 4-phosphate + CTP + H(+) = 4-CDP-2-C-methyl-D-erythritol + diphosphate [RHEA:13429]
  4-CDP-2-C-methyl-D-erythritol 2-phosphate = 2-C-methyl-D-erythritol 2,4-cyclic diphosphate + CMP [RHEA:23864]
  Cofactors: a divalent metal cation
  Function: Bifunctional enzyme that catalyzes the formation of 4-diphosphocytidyl-2-C-methyl-D-erythritol from CTP and 2-C-methyl-D-erythritol 4-phosphate (MEP) (IspD), and catalyzes the conversion of 4-diphosphocytidyl-2-C-methyl-D-erythritol 2-phosphate (CDP-ME2P) to 2-C-methyl-D-erythritol 2,4-cyclodiphosphate (ME-CPP) with a corresponding release of cytidine 5-monophosphate (CMP) (IspF).
  Evidence for the pathway: by sequence model
Step 3 of 6: 4-diphosphocytidyl-2-C-methyl-D-erythritol kinase, gene ispE (CCNA_01397), UniProt B8H510, EC 2.7.1.148
  4-CDP-2-C-methyl-D-erythritol + ATP = 4-CDP-2-C-methyl-D-erythritol 2-phosphate + ADP + H(+) [RHEA:18437]
  Evidence for the pathway: by sequence model
Step 4 of 6: Bifunctional enzyme IspD/IspF, gene ispDF (CCNA_01812), UniProt B8GW85, EC 2.7.7.60, 4.6.1.12
  2-C-methyl-D-erythritol 4-phosphate + CTP + H(+) = 4-CDP-2-C-methyl-D-erythritol + diphosphate [RHEA:13429]
  4-CDP-2-C-methyl-D-erythritol 2-phosphate = 2-C-methyl-D-erythritol 2,4-cyclic diphosphate + CMP [RHEA:23864]
  Cofactors: a divalent metal cation
  Evidence for the pathway: by sequence model
